Organism: Homo sapiens
Category: Drug Action

Reactions:
1. Water + Adenosine triphosphate => Adenosine diphosphate + Phosphate

Regulation:
Inhibition (-): Tenofovir Diphosphate; Reverse Transcriptase Inhibitation; Adenosine triphosphate

Linked pathways:
Reverse Transcriptase Inhibitation

Metabolites:
Adenosine diphosphate; Adenosine triphosphate; Phosphate; Tenofovir Diphosphate; Water

Description:
Tenofovir is a nucleotide analogue used in the treatment of HIV and chronic hepatitis B. It is taken up into the cell and is subsequently phosphorylated first by adenylate kinases and then by nucleoside diphosphate kinases into tenofovir diphosphate. Tenofovir diphosphate is an analogue of deoxyadenosine triphosphate (dATP) and competes with dATP for binding to the viral DNA polymerase and subsequent incorporation into the growing DNA strand. Once incorporated into the DNA, tenofovir causes chain termination, thus preventing viral replication.

References:
PMID 12462284

Pathway: Tenofovir Action Pathway (SMP0000419, PW000437)